Pathway figure: Simplified model of oxidative stress as the central pathogenetic pathway in OSA-associated CV diseases as suggested by animal studies
Paper: Obstructive Sleep Apnea, Oxidative Stress and Cardiovascular Disease: Lessons from Animal Studies. Rio Dumitrascu, et al. Oxid Med Cell Longev. 2013;2013:234631. PMC3603718, F2
Candidate Homo sapiens genes, from OCR of the figure and alias matching: CYBA, DUOX2, NOX4, NOX1, NCF4, RAC1, NFKB1, NOS3, NCF2, NOX3, CYBB, NOX5, NCF1, DUOX1

Caption: Simplified model of oxidative stress as the central pathogenetic pathway in OSA-associated CV diseases as suggested by animal studies. OSA-associated intermittent hypoxia activates NOX and other ROS-producing enzymes in the carotid body, the heart, and the vessels (PMN: polymorphonuclear neutrophils, EC: endothelial cells, VSMC: vascular smooth muscle cells). The resulting radical flux exerts direct cytotoxic effects, decreases NO bioavailability, enhances lipid peroxidation, increases sympathetic activity, and activates the proinflammatory transcription factor NF-κB. Finally, these changes lead to the well-known clinical manifestations of OSA in the CV system.
